Yilmaz2016 - Genome scale metabolic model - Caenorhabditis elegans (iCEL1273) (BioModels MODEL1604210000): Fatty acid metabolism (indirect)
Organism: Caenorhabditis elegans
1 reaction and 1 gene.

1. long-chain-fatty-acyl-CoA reductase
   Hexadecanal + Coenzyme A + Nicotinamide adenine dinucleotide <=> Palmitoyl-CoA (n-C16:0CoA) + Nicotinamide adenine dinucleotide - reduced + H+  (cytosol)
   Genes: fard-1